Organism: Burkholderia mallei (strain SAVP1)

Member: Bifunctional protein GlmU, gene glmU (BMASAVP1_A3051), UniProt A1V7Z3, EC 2.7.7.23, 2.3.1.157
  alpha-D-glucosamine 1-phosphate + acetyl-CoA = N-acetyl-alpha-D-glucosamine 1-phosphate + CoA + H(+) [RHEA:13725]
  N-acetyl-alpha-D-glucosamine 1-phosphate + UTP + H(+) = UDP-N-acetyl-alpha-D-glucosamine + diphosphate [RHEA:13509]
  Cofactors: Mg(2+)
  Location: Cytoplasm
  Evidence for the pathway: by sequence model
Member: Lipid-A-disaccharide synthase, gene lpxB (BMASAVP1_A2042), UniProt A1V555, EC 2.4.1.182
  a lipid X + a UDP-2-N,3-O-bis[(3R)-3-hydroxyacyl]-alpha-D-glucosamine = a lipid A disaccharide + UDP + H(+) [RHEA:67828]
  Function: Condensation of UDP-2,3-diacylglucosamine and 2,3-diacylglucosamine-1-phosphate to form lipid A disaccharide, a precursor of lipid A, a phosphorylated glycolipid that anchors the lipopolysaccharide to the outer membrane of the cell.
  Evidence for the pathway: by sequence model
Member: UDP-3-O-acylglucosamine N-acyltransferase, gene lpxD (BMASAVP1_A2045), UniProt A1V558, EC 2.3.1.191
  a UDP-3-O-[(3R)-3-hydroxyacyl]-alpha-D-glucosamine + a (3R)-hydroxyacyl-[ACP] = a UDP-2-N,3-O-bis[(3R)-3-hydroxyacyl]-alpha-D-glucosamine + holo-[ACP] + H(+) [RHEA:53836]
  Evidence for the pathway: by sequence model

Pathway: LPS lipid A biosynthesis (bacterial outer membrane biogenesis) in Burkholderia mallei (strain SAVP1).
